Organism: Drosophila melanogaster (Fruit fly)

Sub-pathway: acetoacetate and fumarate from L-phenylalanine
Step 1 of 6: Protein henna, gene Hn, UniProt P17276, EC 1.14.16.1, 1.14.16.4
  (6R)-L-erythro-5,6,7,8-tetrahydrobiopterin + L-phenylalanine + O2 = (4aS,6R)-4a-hydroxy-L-erythro-5,6,7,8-tetrahydrobiopterin + L-tyrosine [RHEA:20273]
  (6R)-L-erythro-5,6,7,8-tetrahydrobiopterin + L-tryptophan + O2 = 5-hydroxy-L-tryptophan + (4aS,6R)-4a-hydroxy-L-erythro-5,6,7,8-tetrahydrobiopterin [RHEA:16709]
  Cofactors: Fe(2+)
  Regulation: N-terminal region of PAH is thought to contain allosteric binding sites for phenylalanine and to constitute an 'inhibitory' domain that regulates the activity of a catalytic domain in the C-terminal portion of the molecule.
Step 4 of 6: Homogentisate 1,2-dioxygenase, gene Hgd, UniProt Q9VKJ0, EC 1.13.11.5
  homogentisate + O2 = 4-maleylacetoacetate + H(+) [RHEA:15449]
  Cofactors: Fe cation
Step 5 of 6: Probable maleylacetoacetate isomerase 1, gene GstZ1, UniProt Q9VHD3, EC 5.2.1.2, 2.5.1.18
  4-maleylacetoacetate = 4-fumarylacetoacetate [RHEA:14817] PMID:22082028
  RX + glutathione = an S-substituted glutathione + a halide anion + H(+) [RHEA:16437] PMID:22082028
  Cofactors: glutathione
  Location: Cytoplasm
  Function: Catalyzes the glutathione dependent oxygenation of dichloroacetic acid to glyoxylic acid in vitro. Possesses low glutathione thioltransferase activity toward 4-hydroxynonenal (4-HNE). Has no glutathione thioltransferase activity with adrenochrome, phenethyl isothiocyanate (PEITC), 5-hydroperoxyeicosatetraenoic acid ((5S)-HpETE), prostaglandin A2 (PGA2) or 2-hydroxyethyldisulfide (HED).
Step 5 of 6: Probable maleylacetoacetate isomerase 2, gene GstZ2, UniProt Q9VHD2, EC 5.2.1.2, 2.5.1.18
  4-maleylacetoacetate = 4-fumarylacetoacetate [RHEA:14817] PMID:22082028
  RX + glutathione = an S-substituted glutathione + a halide anion + H(+) [RHEA:16437] PMID:22082028
  Cofactors: glutathione
  Location: Cytoplasm
  Function: Catalyzes the glutathione dependent oxygenation of dichloroacetic acid to glyoxylic acid in vitro. Has no glutathione thioltransferase activity with 4-hydroxynonenal (4-HNE), adrenochrome, phenethyl isothiocyanate (PEITC), 5-hydroperoxyeicosatetraenoic acid ((5S)-HpETE), prostaglandin A2 (PGA2) or 2-hydroxyethyldisulfide (HED).

Pathway: L-phenylalanine degradation (amino-acid degradation) in Drosophila melanogaster (Fruit fly).
